Organism: Homo sapiens
Category: Drug Action

Compounds and other labels in the diagram
Rabeprazole

Pathway: Rabeprazole Drug Metabolism Action Pathway (SMP0143550, PW145218)